Kinetic measurements of one enzymatic reaction
Thermus thermophilus: [amino group carrier protein]-lysine hydrolase (EC 3.5.1.130), lysW (Q5SH22), lysK (Q5SHH3). Source: Discovery of proteinaceous N-modification in lysine biosynthesis of Thermus thermophilus (PMID 19620981).
  - forward direction; inhibited by LysW-C-terminal-alpha-(L-lysyl)-L-glutamate; cofactor Co2+
Thermus thermophilus: [amino group carrier protein]-lysine hydrolase (EC 3.5.1.130), lysK (Q5SHH3). Source: Discovery of proteinaceous N-modification in lysine biosynthesis of Thermus thermophilus (PMID 19620981).
  - forward direction; inhibited by Peptide C-terminal-alpha-(L-lysyl)-L-glutamate; cofactor Co2+

Reaction: H2O + Peptide C-terminal-gamma-(L-lysyl)-L-glutamate <-> L-Lysine + Peptide C-terminal-L-glutamate (SABIO-RK)